SynGO synapse annotation of Slc6a1
GO-CAM causal activity model. Organism: Mus musculus.
Rationale: The paper characterizes the GAT1 knockout mice. Figure 1D demonstrates a loss of 3h-GABA uptake in hippocampal syanptosomes from the deficient mice.. Experimental description: 'The mRNA was synthesized in vitro from each of these clones and was tested for its ability to express functional GABA transporters in Xenopus oocytes.' 'The purification of a rat brain GABA transporter protein (4) provided a reagent for the molecular cloning of a GABA transporter cDNA.'
Gene products: Slc6a1

Annotated activities:
1. activity of Slc6a1 [knockout, patch-clamp recording, transport assay: PMID 12815026]
   part of: neurotransmitter reuptake (occurs in GABA-ergic synapse (part of hippocampal formation)) [PMID 12815026]